EC 2.7.11.22: cyclin-dependent kinase (BRENDA) (part 16 of 23)

Source tissue (continued):
- colonic cancer cell; Homo sapiens [Rovnak 2012]
- commercial preparation; Homo sapiens [Hizli 2013, Chen 2013]
- commercial preparation (recombinant enzymes); Homo sapiens [Malmstroem 2012]
- coronary artery endothelial cell; Homo sapiens [Moss 2010]
- corpus striatum; Mus musculus [Paoletti 2008]
- CSM14.1 cell; Rattus norvegicus [Meuer 2007]
- DU-145 cell (CDK5 together with p35); Homo sapiens [Strock 2006]
- egg; Xenopus laevis [Paris 1991]
- egg (fertilized); Gallus gallus [Hahn 2005]
- egg (in cytostatic-arrested M-phase); Xenopus laevis [D'Angiolella 2003]
- EJ cell; Homo sapiens [Lee 2008]
- embryo; Mus musculus, Rattus norvegicus, Danio rerio [Shelton 2004, Wei 2005, Pareek 2006, Kanungo 2009]
- embryo (at 11.5 h of development, cdk5 transcripts are present in the neural plate at the domains where primary neurons begin to be specified); Danio rerio [Kanungo 2007]
- embryo (blastocyst-stage embryos); Bos taurus [Yang 1994]
- embryo (contains two type A CDKs, expression of cyclin D2 cofactor during germination in absence or presence of benzyladenine, cytokinin and abscisic acid, overview); Zea mays [Gutierrez 2005]
- embryo (expressed between the midblastula transition and gastrulation); Xenopus laevis [Gervasi 1995]
- embryo (inactive and phosphorylated form of cdk1 present in G2 arrested one-cell embryos, while the active and dephosphorylated form of cdk1 present in dividing control and irradiated one-cell embryos); Mus musculus [Baatout 2007]
- embryo (p58 expression is elevated early in embryogenesis and then decreases dramatically); Mus musculus [Kidd 1991]
- endothelial cell; Homo sapiens [Best 1995]
- epidermoid carcinoma cell; Homo sapiens [Yamasaki 2007]
- epithelial cell; Homo sapiens [Liberal 2012]
- eye (especially in the lens capsule of 24hpf embryos); Danio rerio [Kanungo 2007]
- fat body (CDK4 is low-level expressed and is detected only in the testes and fat body cells); Bombyx mori [Li 2016]
- fat body (high expression level of CDK1); Bombyx mori [Li 2016]
- fat body (high expression level of CDK7); Bombyx mori [Li 2016]
- fat body (high expression level of CDK9); Bombyx mori [Li 2016]
- fat body (low expression level of CDC2L1); Bombyx mori [Li 2016]
- fat body (low expression level of CDK12); Bombyx mori [Li 2016]
- FEPD cell; Homo sapiens [Bonvini 2009]
- fibroblast; Homo sapiens [Brambilla 1994, Sanchez 2007]
- fibroblast (cells infected with the human cytomegalovirus HCMV); Homo sapiens [Sanchez 2003]
- fibroblast (foreskin fibroblasts); Homo sapiens [Sanchez 2004]
- fibroblast (primary diploid fibroblast); Homo sapiens [Enders 2006]
- G-361 cell; Homo sapiens [Vymetalova 2016]
- gametophore (gametophore leaf cell); Physcomitrium patens [Ishikawa 2011]
- ganglion (dorsal root ganglia); Rattus norvegicus [Pareek 2006]
- ganglion (dorsal root ganglia and trigeminal ganglia, Cdk5 is colocalized with p35); Mus musculus [Pareek 2006]
- gastric cancer cell (mRNA levels of CDK7 are statistically overexpressed in gastric cancer cells when compared with matched normal tissues. Upregulation of cyclin-dependent kinase 7 contributes to metastatic properties of gastric cancer. High expression of MMP14 and CDK7 are independent prognostic factors for overall survival in patients with gastric cancer); Homo sapiens [Naseh 2016]
- germ cell (highly expressed at and after meiosis); Rattus norvegicus, Homo sapiens [Matsushime 1990]
- granulocyte; Homo sapiens [Leitch 2009]
- HCT-116 cell; Homo sapiens [Chen 2007, Lee 2008, Albert 2014, Vymetalova 2016, Liang 2015]
- heart; Homo sapiens [Levedakou 1994]
- heart (low expression); Mus musculus [Wohlbold 2006]
- HEK-293 cell; Homo sapiens [Bukczynska 2004, Avraham 2007, Costoya 2008, Liberal 2012]
- HEK-293T cell; Homo sapiens [North 2007]
- HeLa cell; Homo sapiens [D'Angiolella 2003, Narayanan 2005, Bayart 2006, North 2007, Rovnak 2012, Albert 2014, Petrone 2016]
- HeLa cell (and other cancer cell lines); Homo sapiens [Aggarwal 2010]
- HeLa cell (upregulated cyclin A/Cdk2 activity precedes the proteolytic cleavage of PARP and is correlated with mitochondrial translocation of Bax and loss of mitochondrial transmembrane potential during etoposide-induced apoptosis); Homo sapiens [Choi 2007]
- HeLa-S3 cell; Homo sapiens [Moshe 2011]
- hematopoietic stem cell; Mus musculus [Ershler 1993, Ershler 1992]
- hindbrain; Mus musculus [Gilardi-Hebenstreit 1992]
- hippocampal pyramidal layer; Mus musculus [Ino 1994]
- hippocampus; Mus musculus, Rattus norvegicus [Wei 2005, Hisanaga 2003, Sen 2008, Ivanov 2008]
- HTAU cell (immortalized embryonic brain cortical cells, CN1.4 cells stably overexpressing human tau protein with four microtubule-binding repeats and no N-terminal inserts); Mus musculus [Shelton 2004]
- HTAU cell (immortilized embryonic brain cortex cell line overexpressing the human tau protein); Mus musculus [Shelton 2004]
- HUVEC cell; Homo sapiens [Moss 2010]
- IME cell; Homo sapiens [Liberal 2012]
- insulinoma cell; Homo sapiens [Vax 2003]
- intestine; Mus musculus [Okuda 1992]
- Ishikawa cell; Homo sapiens [den Hollander 2006]
- JURKAT cell; Homo sapiens [Mbonye 2018]
- JURKAT cell (T-cell leukemia Jurkat cell); Homo sapiens [Uchiyama 2010]
- K-562 cell; Homo sapiens [Vymetalova 2016]
- KARPAS-299 cell; Homo sapiens [Bonvini 2009]
- keratinocyte; Mus musculus, Homo sapiens, Rattus norvegicus [Andres 2004]
- kidney; Mus musculus, Homo sapiens [Ino 1994, Okuda 1992, Brambilla 1994]
- kidney (low expression); Mus musculus [Wohlbold 2006]
- leaf; Physcomitrium patens [Ishikawa 2011]
- leaf (CDKB1,1 is expressed only during mitotic phase of the leaf development, mutant leaves overexpressing CDKB1,1 dominant negative mutant show half the number of epidermal cells at maturity and increased temperature compared to wild-type leaves); Arabidopsis thaliana [Boudolf 2004]
- leaf (young); Helianthus tuberosus [Freeman 2003]
- Leydig cell; Mus musculus [Lin 2009]
- Leydig cell tumor cell; Homo sapiens [Vax 2003]
- liver; Homo sapiens, Rattus norvegicus [Brambilla 1994, Zhu 2005]
- liver (fetal); Homo sapiens [Zong 2005]
- liver (low expression); Mus musculus [Wohlbold 2006]
- LNCaP cell; Homo sapiens [Flores 2010]
- LNCaP cell (CDK5 together with p35); Homo sapiens [Strock 2006]
- lung; Homo sapiens [Brambilla 1994]
- lung (low expression); Mus musculus [Wohlbold 2006]
- lymphocyte; Homo sapiens [Chen 2009, Leitch 2009]
- lymphoma cell (pre-T, expressed during the prolactin (PRL)-induced G1/S transition in rat Nb2 pre-T lymphoma cell); Rattus norvegicus [Hosokawa 1995]
- lymphoma cell (primary tumors of a mouse lymphoma model); Mus musculus [Aggarwal 2010]
- MCF-7 cell; Homo sapiens [den Hollander 2006, Yamasaki 2007, Ali 2009, Kim 2009, Liberal 2012, Albert 2014, Vymetalova 2016]
- MDA-MB-231 cell; Homo sapiens [Yamasaki 2007]
- MDA-MB-361 cell; Homo sapiens [Yamasaki 2007]
- MDA-MB-435 cell; Homo sapiens [Yamasaki 2007, Chen 2007]
- MDA-MB-435 cell (breast carcinoma cell line); Homo sapiens [VanderWel 2005]
- MDA-MB-436 cell; Homo sapiens [Liberal 2012]
- MDA-MB-453 cell; Homo sapiens [Yamasaki 2007]
- MDA-MB-468 cell; Homo sapiens [Yamasaki 2007]
- melanoma cell; Homo sapiens [Vax 2003]
- meristem; Arabidopsis thaliana [Gaamouche 2010]
- midbrain; Rattus norvegicus [Meuer 2007]
- mitotic cell (NIMA accumulates when cells are arrested in G2 and is degraded as cells traverse mitosis); Aspergillus nidulans [Pu 1995a]
- mitral cell; Mus musculus [Ino 1994]
- muscle; Mus musculus, Homo sapiens, Rattus norvegicus [Hisanaga 2003, Fu 2004]
- muscle (24hpf embryos); Danio rerio [Kanungo 2007]
- mycelium (more actively transcribed in the yeast than in the mycelial phase); Histoplasma capsulatum [Di Lallo 1994]
- NCI-H295R cell; Homo sapiens [Lewis 2008]
- NCI-H460 cell; Homo sapiens [Chen 2007]
- nervous system; Drosophila melanogaster, Mus musculus, Homo sapiens, Sus scrofa, Canis lupus familiaris, Caenorhabditis elegans, Doryteuthis pealeii, Danio rerio [Kesavapany 2004]
- neuroblastoma cell; Homo sapiens [Hamdane 2003, Kesavapany 2004, Ngompaza-Diarra 2012]
- neuron; Mus musculus, Homo sapiens, Rattus norvegicus, Drosophila melanogaster, Sus scrofa, Canis lupus familiaris, Caenorhabditis elegans, Doryteuthis pealeii, Danio rerio [Ohshima 1995, Ino 1994, Hamdane 2003, Darios 2005, Kesavapany 2004, Hisanaga 2003, Gompel 2004, Fu 2004, Cheung 2007, Meuer 2007, Cheung 2008, Ivanov 2008, Hisanaga 2010]
- neuron (Cdk5 is mainly active in postmitotic neurons due to the selective neuronal expression of its non-cyclin activators p35 and p39); Homo sapiens [Malmstroem 2012]
- neuron (Cdk5 mainly, Cdk5 activity is predominantly detected in post-mitotic neurons); Homo sapiens [Hisanaga 2010]
- neuron (cortical); Rattus norvegicus [Li 2003b, Rideout 2003]
- neuron (cortical, co-localization of Cdk5 and Erb3); Mus musculus [Li 2003b]
- neuron (differentiated post-mitotic neurons); Xenopus laevis [Gervasi 1995]
- neuron (from embryonic brain cortices); Mus musculus [Wei 2005]
- neuron (nociceptive neuron); Mus musculus, Rattus norvegicus [Pareek 2006]
- neuron (predominantly expressed in terminally differentiated neurons); Rattus norvegicus [Hirose 1997]
- neutrophil; Homo sapiens [Leitch 2009, Leitch 2012]
- neutrophil (CDK 7 and CDK9 are the predominant CDKs present, with CDK5 present only at a very low level. CDK9 activity and the expression of its activating partner cyclin T1 both declined as neutrophils aged and entered apoptosis spontaneously. No cell cycle-dependent CDKs, CDK1, CDK2, CDK4 or CDK6, in neutrophils); Homo sapiens [Wang 2012]
- NTERA-2 cell (teratocarcinoma cell line); Homo sapiens [Gompel 2004]
- olfactory bulb; Mus musculus [Ino 1994]
- oocyte; Xenopus laevis, Marthasterias glacialis, Asteroidea [Fesquet 1993, Brana 2005, Ngompaza-Diarra 2012]
- oocyte (in MII oocytes only the dephosphorylated active form of cdk1 present, just after fertilization, the amount of the dephosphorylated form decreases, whereas that of the phosphorylated form increases); Mus musculus [Baatout 2007]
- ovarian carcinoma cell; Homo sapiens [Traquandi 2010]
- ovary; Carassius auratus, Mus musculus [Hirai 1992, Ino 1994]
- ovary cancer cell line; Homo sapiens [Enders 2006]
- parotid acinar cell (beta-adrenergic receptor agonist isoproternol treated mouse parotid gland acinar cells); Rattus norvegicus [Kerr 1994]
- PC-3 cell; Homo sapiens [Mohapatra 2009]
- PC-3 cell (CDK5 together with p35); Homo sapiens [Strock 2006]
- peripheral ganglion; Mus musculus [Ino 1994]
- pituitary adenoma cell; Homo sapiens [Vax 2003]
- posterior silk gland (high expression level of CDK1); Bombyx mori [Li 2016]
- posterior silk gland (high expression level of CDK7); Bombyx mori [Li 2016]
- posterior silk gland (high expression level of CDK9); Bombyx mori [Li 2016]
- posterior silk gland (low expression level of CDC2L1); Bombyx mori [Li 2016]
- posterior silk gland (low expression level of CDK12); Bombyx mori [Li 2016]
- prepuce (fibroblasts); Homo sapiens [Sanchez 2004]
- primary culture; Rattus norvegicus, Mus musculus [Chen 2008a, Saito 2007, Amin 2008, Hsiao 2008]

References:
[Gilardi-Hebenstreit 1992] Gilardi-Hebenstreit, P.; Nieto, M.A.; Frain, M.; Mattei, M.G.; Chestier, A.; Wilkinson, D.G.; Charnay, P. An Eph-related receptor protein tyrosine kinase gene segmentally expressed in the developing mouse hindbrain (1992), Oncogene, 7, 2499-2506.
[Hirose 1997] Hirose, T.; Tamaru, T.; Okumura, N.; Nagai, K.; Okada, M. PCTAIRE 2, a Cdc2-related serine/threonine kinase, is predominantly expressed in terminally differentiated neurons (1997), Eur. J. Biochem., 249, 481-488.
[Matsushime 1990] Matsushime, H.; Jinno, A.; Takagi, N.; Shibuya, M. A novel mammalian protein kinase gene (mak) is highly expressed in testicular germ cells at and after meiosis (1990), Mol. Cell. Biol., 10, 2261-2268.
[Paris 1991] Paris, J.; Le Guellec, R.; Couturier, A.; Le Guellec, K.; Omilli, F.; Camonis, J.; MacNeill, S.; Philippe, M. Cloning by differential screening of a Xenopus cDNA coding for a protein highly homologous to cdc2 (1991), Proc. Natl. Acad. Sci. USA, 88, 1039-1043.
[Fesquet 1993] Fesquet, D.; Labbe, J.C.; Derancourt, J.; Capony, J.P.; Galas, S.; Girard, F.; Lorca, T.; Shuttleworth, J.; Doree, M.; Cavadore, J.C. The MO15 gene encodes the catalytic subunit of a protein kinase that activates cdc2 and other cyclin-dependent kinases (CDKs) through phosphorylation of Thr161 and its homologues (1993), EMBO J., 12, 3111-3121.
[Kidd 1991] Kidd, V.J.; Luo, W.; Xiang, J.L.; Tu, F.; Easton, J.; McCune, S.; Snead, M.L. Regulated expression of a cell division control-related protein kinase during development (1991), Cell Growth Differ., 2, 85-93.
[Ershler 1993] Ershler, M.; Nagorskaya, T.V.; Visser, J.W.; Belyavsky, A.V. Novel CDC2-related protein kinases produced in murine hematopoietic stem cells (1993), Gene, 124, 305-306.
[Hirai 1992] Hirai, T.; Yamashita, M.; Yoshikuni, M.; Tokumoto, T.; Kajiura, H.; Sakai, N.; Nagahama, Y. Isolation and characterization of goldfish cdk2, a cognate variant of the cell cycle regulator cdc2 (1992), Dev. Biol., 152, 113-120.
[Kerr 1994] Kerr, M.; Fischer, J.E.; Purushotham, K.R.; Gao, D.; Nakagawa, Y.; Maeda, N.; Ghanta, V.; Hiramoto, R.; Chegini, N.; Humphreys-Beher, M.G. Characterization of the synthesis and expression of the GTA-kinase from transformed and normal rodent cells (1994), Biochim. Biophys. Acta, 1218, 375-387.
[Yang 1994] Yang, L.; Farin, C.E. Identification of cDNAs encoding bovine cyclin B and Cdk1/Cdc2 (1994), Gene, 141, 283-286.
[Ohshima 1995] Ohshima, T.; Nagle, J.W.; Pant, H.C.; Joshi, J.B.; Kozak, C.A.; Brady, R.O.; Kulkarni, A.B. Molecular cloning and chromosomal mapping of the mouse cyclin-dependent kinase 5 gene (1995), Genomics, 28, 585-588.
[Ino 1994] Ino, H.; Ishizuka, T.; Chiba, T.; Tatibana, M. Expression of CDK5 (PSSALRE kinase), a neural cdc2-related protein kinase, in the mature and developing mouse central and peripheral nervous systems (1994), Brain Res., 661, 196-206.
[Levedakou 1994] Levedakou, E.N.; He, M.; Baptist, E.W.; Craven, R.J.; Cance, W.G.; Welcsh, P.L.; Simmons, A.; Naylor, S.L.; Leach, R.J.; Lewis, T.B.; et al. Two novel human serine/threonine kinases with homologies to the cell cycle regulating Xenopus MO15, and NIMA kinases: cloning and characterization of their expression pattern (1994), Oncogene, 9, 1977-1988.
[Best 1995] Best, J.L.; Presky, D.H.; Swerlick, R.A.; Burns, D.K.; Chu, W. Cloning of a full-length cDNA sequence encoding a cdc2-related protein kinase from human endothelial cells (1995), Biochem. Biophys. Res. Commun., 208, 562-568.
[Gervasi 1995] Gervasi, C.; Szaro, B.G. The Xenopus laevis homologue to the neuronal cyclin-dependent kinase (cdk5) is expressed in embryos by gastrulation (1995), Brain Res. Mol. Brain Res., 33, 192-200.
[Di Lallo 1994] Di Lallo, G.; Gargano, S.; Maresca, B. The Histoplasma capsulatum cdc2 gene is transcriptionally regulated during the morphologic transition (1994), Gene, 140, 51-57.
[Ershler 1992] Ershler, M.A.; Nagorskaia, T.V.; Fisser Ia, V.; Beliavskii, A.V. Identification of new protein kinase genes, similar to kinases of the cdc2 family and expressed in murine hematopoietic stem cells (1992), Dokl. Akad. Nauk, 324, 893-897.
[Okuda 1992] Okuda, T.; Cleveland, J.L.; Downing, J.R. PCTAIRE-1 and PCTAIRE-3, two members of a novel cdc2/CDC28-related protein kinase gene family (1992), Oncogene, 7, 2249-2258.
[Brambilla 1994] Brambilla, R.; Draetta, G. Molecular cloning of PISSLRE, a novel putative member of the cdk family of protein serine/threonine kinases (1994), Oncogene, 9, 3037-3041.
[Hosokawa 1995] Hosokawa, Y.; Yang, M.; Kaneko, S.; Tanaka, M.; Nakashima, K. Synergistic gene expressions of cyclin E, cdk2, cdk5 and E2F-1 during the prolactin-induced G1/S transition in rat Nb2 pre-T lymphoma cells (1995), Biochem. Mol. Biol. Int., 37, 393-399.
[Pu 1995a] Pu, R.T.; Osmani, S.A. Mitotic destruction of the cell cycle regulated NIMA protein kinase of Aspergillus nidulans is required for mitotic exit (1995), EMBO J., 14, 995-1003.
[Hamdane 2003] Hamdane, M.; Sambo, A.V.; Delobel, P.; Begard, S.; Violleau, A.; Delacourte, A.; Bertrand, P.; Benavides, J.; Buee, L. Mitotic-like tau phosphorylation by p25-Cdk5 kinase complex (2003), J. Biol. Chem., 278, 34026-34034.
[Darios 2005] Darios, F.; Muriel, M.P.; Khondiker, M.E.; Brice, A.; Ruberg, M. Neurotoxic calcium transfer from endoplasmic reticulum to mitochondria is regulated by cyclin-dependent kinase 5-dependent phosphorylation of tau (2005), J. Neurosci., 25, 4159-4168.
[Shelton 2004] Shelton, S.B.; Krishnamurthy, P.; Johnson, G.V. Effects of cyclin-dependent kinase-5 activity on apoptosis and tau phosphorylation in immortalized mouse brain cortical cells (2004), J. Neurosci. Res., 76, 110-120.
[Bukczynska 2004] Bukczynska, P.; Klingler-Hoffmann, M.; Mitchelhill, K.I.; Lam, M.H.C.; Ciccomancini, M.; Tonks, N.K.; Sarcevic, B.; Kemp, B.E.; Tiganis, T. The T-cell protein tyrosine phosphatase is phosphorylated on Ser-304 by cyclin-dependent protein kinases in mitosis (2004), Biochem. J., 380, 939-949.
[Kesavapany 2004] Kesavapany, S.; Li, B.S.; Amin, N.; Zheng, Y.L.; Grant, P.; Pant, H.C. Neuronal cyclin-dependent kinase 5: role in nervous system function and its specific inhibition by the Cdk5 inhibitory peptide (2004), Biochim. Biophys. Acta, 1697, 143-153.
[Andres 2004] Andres, V. Control of vascular cell proliferation and migration by cyclin-dependent kinase signalling: new perspectives and therapeutic potential (2004), Cardiovasc. Res., 63, 11-21.
[Zong 2005] Zong, H.; Li, Z.; Liu, L.; Hong, Y.; Yun, X.; Jiang, J.; Chi, Y.; Wang, H.; Shen, X.; Hu, Y.; Niu, Z.; Gu, J. Cyclin-dependent kinase 11(p58) interacts with HBO1 and enhances its histone acetyltransferase activity (2005), FEBS Lett., 579, 3579-3588.
[D'Angiolella 2003] D'Angiolella, V.; Mari, C.; Nocera, D.; Rametti, L.; Grieco, D. The spindle checkpoint requires cyclin-dependent kinase activity (2003), Genes Dev., 17, 2520-2525.
[Li 2003b] Li, B.S.; Ma, W.; Jaffe, H.; Zheng, Y.; Takahashi, S.; Zhang, L.; Kulkarni, A.B.; Pant, H.C. Cyclin-dependent kinase-5 is involved in neuregulin-dependent activation of phosphatidylinositol 3-kinase and Akt activity mediating neuronal survival (2003), J. Biol. Chem., 278, 35702-35709.
[Vax 2003] Vax, V.V.; Bibi, R.; Diaz-Cano, S.; Gueorguiev, M.; Kola, B.; Borboli, N.; Bressac-de Paillerets, B.; Walker, G.J.; Dedov, II; Grossman, A.B.; Korbonits, M. Activating point mutations in cyclin-dependent kinase 4 are not seen in sporadic pituitary adenomas, insulinomas or Leydig cell tumours (2003), J. Endocrinol., 178, 301-310.
[Freeman 2003] Freeman, D.; Riou-Khamlichi, C.; Oakenfull, E.A.; Murray, J.A. Isolation, characterization and expression of cyclin and cyclin-dependent kinase genes in Jerusalem artichoke (Helianthus tuberosus L.) (2003), J. Exp. Bot., 54, 303-308.
[VanderWel 2005] VanderWel, S.N.; Harvey, P.J.; McNamara, D.J.; Repine, J.T.; Keller, P.R.; Quin, J.3rd.; Booth, R.J.; Elliott, W.L.; Dobrusin, E.M.; Fry, D.W.; Toogood, P.L. Pyrido[2,3-d]pyrimidin-7-ones as specific inhibitors of cyclin-dependent kinase 4 (2005), J. Med. Chem., 48, 2371-2387.
[Brana 2005] Brana, M.F.; Cacho, M.; Garcia, M.L.; Mayoral, E.P.; Lopez, B.; de Pascual-Teresa, B.; Ramos, A.; Acero, N.; Llinares, F.; Munoz-Mingarro, D.; Lozach, O.; Meijer, L. Pyrazolo[3,4-c]pyridazines as novel and selective inhibitors of cyclin-dependent kinases (2005), J. Med. Chem., 48, 6843-6854.
[Wei 2005] Wei, F.Y.; Tomizawa, K.; Ohshima, T.; Asada, A.; Saito, T.; Nguyen, C.; Bibb, J.A.; Ishiguro, K.; Kulkarni, A.B.; Pant, H.C.; Mikoshiba, K.; Matsui, H.; Hisanaga, S. Control of cyclin-dependent kinase 5 (Cdk5) activity by glutamatergic regulation of p35 stability (2005), J. Neurochem., 93, 502-512.
[Zhu 2005] Zhu, Y.S.; Saito, T.; Asada, A.; Maekawa, S.; Hisanaga, S. Activation of latent cyclin-dependent kinase 5 (Cdk5)-p35 complexes by membrane dissociation (2005), J. Neurochem., 94, 1535-1545.
[Rideout 2003] Rideout, H.J.; Wang, Q.; Park, D.S.; Stefanis, L. Cyclin-dependent kinase activity is required for apoptotic death but not inclusion formation in cortical neurons after proteasomal inhibition (2003), J. Neurosci., 23, 1237-1245.
[Sanchez 2003] Sanchez, V.; McElroy, A.K.; Spector, D.H. Mechanisms governing maintenance of Cdk1/cyclin B1 kinase activity in cells infected with human cytomegalovirus (2003), J. Virol., 77, 13214-13224.
[Sanchez 2004] Sanchez, V.; McElroy, A.K.; Yen, J.; Tamrakar, S.; Clark, C.L.; Schwartz, R.A.; Spector, D.H. Cyclin-dependent kinase activity is required at early times for accurate processing and accumulation of the human cytomegalovirus UL122-123 and UL37 immediate-early transcripts and at later times for virus production (2004), J. Virol., 78, 11219-11232.
[Narayanan 2005] Narayanan, R.; Adigun, A.A.; Edwards, D.P.; Weigel, N.L. Cyclin-dependent kinase activity is required for progesterone receptor function: novel role for cyclin A/Cdk2 as a progesterone receptor coactivator (2005), Mol. Cell. Biol., 25, 264-277.
[Hahn 2005] Hahn, C.M.; Kleinholz, H.; Koester, M.P.; Grieser, S.; Thelen, K.; Pollerberg, G.E. Role of cyclin-dependent kinase 5 and its activator P35 in local axon and growth cone stabilization (2005), Neuroscience, 134, 449-465.
[Hisanaga 2003] Hisanaga, S.; Saito, T. The regulation of cyclin-dependent kinase 5 activity through the metabolism of p35 or p39 Cdk5 activator (2003), Neurosignals, 12, 221-229.
[Gompel 2004] Gompel, M.; Soulie, C.; Ceballos-Picot, I.; Meijer, L. Expression and activity of cyclin-dependent kinases and glycogen synthase kinase-3 during NT2 neuronal differentiation (2004), Neurosignals, 13, 134-143.
[Boudolf 2004] Boudolf, V.; Vlieghe, K.; Beemster, G.T.; Magyar, Z.; Torres Acosta, J.A.; Maes, S.; Van Der Schueren, E.; Inze, D.; De Veylder, L. The plant-specific cyclin-dependent kinase CDKB1;1 and transcription factor E2Fa-DPa control the balance of mitotically dividing and endoreduplicating cells in Arabidopsis (2004), Plant Cell, 16, 2683-2692.
[Gutierrez 2005] Gutierrez, R.; Quiroz-Figueroa, F.; Vazquez-Ramos, J.M. Maize cyclin D2 expression, associated kinase activity, and effect of phytohormones during germination (2005), Plant Cell Physiol., 46, 166-173.
[Fu 2004] Fu, A.K.; Fu, W.Y.; Ng, A.K.; Chien, W.W.; Ng, Y.P.; Wang, J.H.; Ip, N.Y. Cyclin-dependent kinase 5 phosphorylates signal transducer and activator of transcription 3 and regulates its transcriptional activity (2004), Proc. Natl. Acad. Sci. USA, 101, 6728-6733.
[Choi 2007] Choi, J.S.; Shin, S.; Jin, Y.H.; Yim, H.; Koo, K.T.; Chun, K.H.; Oh, Y.T.; Lee, W.H.; Lee, S.K. Cyclin-dependent protein kinase 2 activity is required for mitochondrial translocation of Bax and disruption of mitochondrial transmembrane potential during etoposide-induced apoptosis (2007), Apoptosis, 12, 1229-1241.
[den Hollander 2006] den Hollander, P.; Kumar, R. Dynein light chain 1 contributes to cell cycle progression by increasing cyclin-dependent kinase 2 activity in estrogen-stimulated cells (2006), Cancer Res., 66, 5941-5949.
[Strock 2006] Strock, C.J.; Park, J.I.; Nakakura, E.K.; Bova, G.S.; Isaacs, J.T.; Ball, D.W.; Nelkin, B.D. Cyclin-dependent kinase 5 activity controls cell motility and metastatic potential of prostate cancer cells (2006), Cancer Res., 66, 7509-7515.
[Bayart 2006] Bayart, E.; Dutertre, S.; Jaulin, C.; Guo, R.B.; Xi, X.G.; Amor-Gueret, M. The Bloom syndrome helicase is a substrate of the mitotic Cdc2 kinase (2006), Cell Cycle, 5, 1681-1686.
[Wohlbold 2006] Wohlbold, L.; Larochelle, S.; Liao, J.C.; Livshits, G.; Singer, J.; Shokat, K.M.; Fisher, R.P. The cyclin-dependent kinase (CDK) family member PNQALRE/CCRK supports cell proliferation but has no intrinsic CDK-activating kinase (CAK) activity (2006), Cell Cycle, 5, 546-554.
[Enders 2006] Enders, G.H.; Maude, S.L. Traffic safety for the cell: influence of cyclin-dependent kinase activity on genomic stability (2006), Gene, 371, 1-6.
[Baatout 2007] Baatout, S.; Mueller, W.; Michaux, A.; Buset, J.; Schoonjans, W.; Jacquet, P. Histone H1 and cdk1 kinase activities in early embryos of four mouse strains after X-irradiation (2007), In Vivo, 21, 571-582.
[Avraham 2007] Avraham, E.; Rott, R.; Liani, E.; Szargel, R.; Engelender, S. Phosphorylation of Parkin by the cyclin-dependent kinase 5 at the linker region modulates its ubiquitin-ligase activity and aggregation (2007), J. Biol. Chem., 282, 12842-12850.
[Yamasaki 2007] Yamasaki, F.; Zhang, D.; Bartholomeusz, C.; Sudo, T.; Hortobagyi, G.N.; Kurisu, K.; Ueno, N.T. Sensitivity of breast cancer cells to erlotinib depends on cyclin-dependent kinase 2 activity (2007), Mol. Cancer Ther., 6, 2168-2177.
[Kanungo 2007] Kanungo, J.; Li, B.S.; Goswami, M.; Zheng, Y.L.; Ramchandran, R.; Pant, H.C. Cloning and characterization of zebrafish (Danio rerio) cyclin-dependent kinase 5 (2007), Neurosci. Lett., 412, 233-238.
[Pareek 2006] Pareek, T.K.; Keller, J.; Kesavapany, S.; Pant, H.C.; Iadarola, M.J.; Brady, R.O.; Kulkarni, A.B. Cyclin-dependent kinase 5 activity regulates pain signaling (2006), Proc. Natl. Acad. Sci. USA, 103, 791-796.
[Chen 2007] Chen, S.; Chen, L.; Le, N.T.; Zhao, C.; Sidduri, A.; Lou, J.P.; Michoud, C.; Portland, L.; Jackson, N.; Liu, J.J.; Konzelmann, F.; Chi, F.; Tovar, C.; Xiang, Q.; Chen, Y.; Wen, Y.; Vassilev, L.T. Synthesis and activity of quinolinyl-methylene-thiazolinones as potent and selective cyclin-dependent kinase 1 inhibitors (2007), Bioorg. Med. Chem. Lett., 17, 2134-2138.
[Lee 2008] Lee, J.; Choi, H.; Kim, K.H.; Jeong, S.; Park, J.W.; Baek, C.S.; Lee, S.H. Synthesis and biological evaluation of 3,5-diaminoindazoles as cyclin-dependent kinase inhibitors (2008), Bioorg. Med. Chem. Lett., 18, 2292-2295.
[Cheung 2007] Cheung, Z.H.; Ip, N.Y. The roles of cyclin-dependent kinase 5 in dendrite and synapse development (2007), Biotechnol. J., 2, 949-957.
[Chen 2008a] Chen, X.; Huang, T.; Zhang, J.; Song, J.; Chen, L.; Zhu, Y. Involvement of calpain and p25 of CDK5 pathway in ginsenoside Rb1s attenuation of beta-amyloid peptide25-35-induced tau hyperphosphorylation in cortical neurons (2008), Brain Res., 1200, 99-106.
[Meuer 2007] Meuer, K.; Suppanz, I.E.; Lingor, P.; Planchamp, V.; Goericke, B.; Fichtner, L.; Braus, G.H.; Dietz, G.P.; Jakobs, S.; Baehr, M.; Weishaupt, J.H. Cyclin-dependent kinase 5 is an upstream regulator of mitochondrial fission during neuronal apoptosis (2007), Cell Death Differ., 14, 651-661.
[Sen 2008] Sen, A.; Thom, M.; Nikolic, M.; Sisodiya, S.M. The potential role of cyclin-dependent kinase 5 in focal cortical dysplasia (2008), Dev. Neurosci., 30, 96-104.
[North 2007] North, B.J.; Verdin, E. Mitotic regulation of SIRT2 by cyclin-dependent kinase 1-dependent phosphorylation (2007), J. Biol. Chem., 282, 19546-19555.
[Saito 2007] Saito, T.; Konno, T.; Hosokawa, T.; Asada, A.; Ishiguro, K.; Hisanaga, S. p25/cyclin-dependent kinase 5 promotes the progression of cell death in nucleus of endoplasmic reticulum-stressed neurons (2007), J. Neurochem., 102, 133-140.
[Paoletti 2008] Paoletti, P.; Vila, I.; Rife, M.; Lizcano, J.M.; Alberch, J.; Gines, S. Dopaminergic and glutamatergic signaling crosstalk in Huntingtons disease neurodegeneration: the role of p25/cyclin-dependent kinase 5 (2008), J. Neurosci., 28, 10090-10101.
[Amin 2008] Amin, N.D.; Zheng, Y.L.; Kesavapany, S.; Kanungo, J.; Guszczynski, T.; Sihag, R.K.; Rudrabhatla, P.; Albers, W.; Grant, P.; Pant, H.C. Cyclin-dependent kinase 5 phosphorylation of human septin SEPT5 (hCDCrel-1) modulates exocytosis (2008), J. Neurosci., 28, 3631-3643.
[Cheung 2008] Cheung, Z.H.; Gong, K.; Ip, N.Y. Cyclin-dependent kinase 5 supports neuronal survival through phosphorylation of Bcl-2 (2008), J. Neurosci., 28, 4872-4877.
[Hsiao 2008] Hsiao, Y.H.; Chen, P.S.; Yeh, S.H.; Lin, C.H.; Gean, P.W. N-acetylcysteine prevents beta-amyloid toxicity by a stimulatory effect on p35/cyclin-dependent kinase 5 activity in cultured cortical neurons (2008), J. Neurosci. Res., 86, 2685-2695.
[Sanchez 2007] Sanchez, V.; Mahr, J.A.; Orazio, N.I.; Spector, D.H. Nuclear export of the human cytomegalovirus tegument protein pp65 requires cyclin-dependent kinase activity and the Crm1 exporter (2007), J. Virol., 81, 11730-11736.
[Lewis 2008] Lewis, A.E.; Rusten, M.; Hoivik, E.A.; Vikse, E.L.; Hansson, M.L.; Wallberg, A.E.; Bakke, M. Phosphorylation of steroidogenic factor 1 is mediated by cyclin-dependent kinase 7 (2008), Mol. Endocrinol., 22, 91-104.
[Costoya 2008] Costoya, J.A.; Hobbs, R.M.; Pandolfi, P.P. Cyclin-dependent kinase antagonizes promyelocytic leukemia zinc-finger through phosphorylation (2008), Oncogene, 27, 3789-3796.
[Kanungo 2009] Kanungo, J.; Zheng, Y.L.; Amin, N.D.; Kaur, S.; Ramchandran, R.; Pant, H.C. Specific inhibition of cyclin-dependent kinase 5 activity induces motor neuron development in vivo (2009), Biochem. Biophys. Res. Commun., 386, 263-267.
[Lin 2009] Lin, H.; Hu, G.X.; Dong, L.; Dong, Q.; Mukai, M.; Chen, B.B.; Holsberger, D.R.; Sottas, C.M.; Cooke, P.S.; Lian, Q.Q.; Li, X.K.; Ge, R.S. Increased proliferation but decreased steroidogenic capacity in Leydig cells from mice lacking cyclin-dependent kinase inhibitor 1B (2009), Biol. Reprod., 80, 1232-1238.
[Chen 2009] Chen, R.; Wierda, W.G.; Chubb, S.; Hawtin, R.E.; Fox, J.A.; Keating, M.J.; Gandhi, V.; Plunkett, W. Mechanism of action of SNS-032, a novel cyclin-dependent kinase inhibitor, in chronic lymphocytic leukemia (2009), Blood, 113, 4637-4645.
[Leitch 2009] Leitch, A.E.; Haslett, C.; Rossi, A.G. Cyclin-dependent kinase inhibitor drugs as potential novel anti-inflammatory and pro-resolution agents (2009), Br. J. Pharmacol., 158, 1004-1016.
[Ali 2009] Ali, S.; Heathcote, D.A.; Kroll, S.H.; Jogalekar, A.S.; Scheiper, B.; Patel, H.; Brackow, J.; Siwicka, A.; Fuchter, M.J.; Periyasamy, M.; Tolhurst, R.S.; Kanneganti, S.K.; Snyder, J.P.; Liotta, D.C.; Aboagye, E.O.; Barrett, A.G.; Coombes, R.C. The development of a selective cyclin-dependent kinase inhibitor that shows antitumor activity (2009), Cancer Res., 69, 6208-6215.
[Uchiyama 2010] Uchiyama, H.; Sowa, Y.; Wakada, M.; Yogosawa, M.; Nakanishi, R.; Horinaka, M.; Shimazaki, C.; Taniwaki, M.; Sakai, T. Cyclin-dependent kinase inhibitor SU9516 enhances sensitivity to methotrexate in human T-cell leukemia Jurkat cells (2010), Cancer Sci., 101, 728-734.
[Bonvini 2009] Bonvini, P.; Zorzi, E.; Mussolin, L.; Monaco, G.; Pigazzi, M.; Basso, G.; Rosolen, A. The effect of the cyclin-dependent kinase inhibitor flavopiridol on anaplastic large cell lymphoma cells and relationship with NPM-ALK kinase expression and activity (2009), Haematologica, 94, 944-955.
[Kim 2009] Kim, H.S.; Lee, W.J.; Lee, S.W.; Chae, H.W.; Kim, D.H.; Oh, Y. Insulin-like growth factor binding protein-3 induces G1 cell cycle arrest with inhibition of cyclin-dependent kinase 2 and 4 in MCF-7 human breast cancer C´cells (2009), Horm. Metab. Res., 42, 165-172.
[Mohapatra 2009] Mohapatra, S.; Chu, B.; Zhao, X.; Djeu, J.; Cheng, J.Q.; Pledger, W.J. Apoptosis of metastatic prostate cancer cells by a combination of cyclin-dependent kinase and AKT inhibitors (2009), Int. J. Biochem. Cell Biol., 41, 595-602.
[Moss 2010] Moss, S.C.; Lightell, D.J.; Marx, S.O.; Marks, A.R.; Woods, T.C. Rapamycin regulates endothelial cell migration through regulation of the cyclin-dependent kinase inhibitor, p27Kip1 (2010), J. Biol. Chem., 285, 11991-11997.
[Ivanov 2008] Ivanov, A.; Tyzio, R.; Zilberter, Y.; Ben-Ari, Y. (R)-roscovitine, a cyclin-dependent kinase inhibitor, enhances tonic GABA inhibition in rat hippocampus (2008), Neuroscience, 156, 277-288.
[Malmstroem 2012] Malmstroem, J.; Viklund, J.; Slivo, C.; Costa, A.; Maudet, M.; Sandelin, C.; Hiller, G.; Olsson, L.L.; Aagaard, A.; Geschwindner, S.; Xue, Y.; Vasaenge, M. Synthesis and structure-activity relationship of 4-(1,3-benzothiazol-2-yl)-thiophene-2-sulfonamides as cyclin-dependent kinase 5 (cdk5)/p25 inhibitors (2012), Bioorg. Med. Chem. Lett., 22, 5919-5923.
[Aggarwal 2010] Aggarwal, P.; Vaites, L.P.; Kim, J.K.; Mellert, H.; Gurung, B.; Nakagawa, H.; Herlyn, M.; Hua, X.; Rustgi, A.K.; McMahon, S.B.; Diehl, J.A. Nuclear cyclin D1/CDK4 kinase regulates CUL4 expression and triggers neoplastic growth via activation of the PRMT5 methyltransferase (2010), Cancer Cell, 18, 329-340.
[Leitch 2012] Leitch, A.E.; Lucas, C.D.; Marwick, J.A.; Duffin, R.; Haslett, C.; Rossi, A.G. Cyclin-dependent kinases 7 and 9 specifically regulate neutrophil transcription and their inhibition drives apoptosis to promote resolution of inflammation (2012), Cell Death Differ., 19, 1950-1961.
[Flores 2010] Flores, O.; Wang, Z.; Knudsen, K.E.; Burnstein, K.L. Nuclear targeting of cyclin-dependent kinase 2 reveals essential roles of cyclin-dependent kinase 2 localization and cyclin E in vitamin D-mediated growth inhibition (2010), Endocrinology, 151, 896-908.
[Ngompaza-Diarra 2012] Ngompaza-Diarra, J.; Bettayeb, K.; Gresh, N.; Meijer, L.; Oumata, N. Synthesis and biological evaluation of selective and potent cyclin-dependent kinase inhibitors (2012), Eur. J. Med. Chem., 56, 210-216.
[Moshe 2011] Moshe, Y.; Bar-On, O.; Ganoth, D.; Hershko, A. Regulation of the action of early mitotic inhibitor 1 on the anaphase-promoting complex/cyclosome by cyclin-dependent kinases (2011), J. Biol. Chem., 286, 16647-16657.
[Traquandi 2010] Traquandi, G.; Ciomei, M.; Ballinari, D.; Casale, E.; Colombo, N.; Croci, V.; Fiorentini, F.; Isacchi, A.; Longo, A.; Mercurio, C.; Panzeri, A.; Pastori, W.; Pevarello, P.; Volpi, D.; Roussel, P.; Vulpetti, A.; Brasca, M.G. Identification of potent pyrazolo[4,3-h]quinazoline-3-carboxamides as multi-cyclin-dependent kinase inhibitors (2010), J. Med. Chem., 53, 2171-2187.
[Hisanaga 2010] Hisanaga, S.; Endo, R. Regulation and role of cyclin-dependent kinase activity in neuronal survival and death (2010), J. Neurochem., 115, 1309-1321.
[Rovnak 2012] Rovnak, J.; Brewster, C.D.; Quackenbush, S.L. Retroviral cyclin enhances cyclin-dependent kinase-8 activity (2012), J. Virol., 86, 5742-5751.
[Hizli 2013] Hizli, A.A.; Chi, Y.; Swanger, J.; Carter, J.H.; Liao, Y.; Welcker, M.; Ryazanov, A.G.; Clurman, B.E. Phosphorylation of eukaryotic elongation factor 2 (eEF2) by cyclin A-cyclin-dependent kinase 2 regulates its inhibition by eEF2 kinase (2013), Mol. Cell. Biol., 33, 596-604.
[Ishikawa 2011] Ishikawa, M.; Murata, T.; Sato, Y.; Nishiyama, T.; Hiwatashi, Y.; Imai, A.; Kimura, M.; Sugimoto, N.; Akita, A.; Oguri, Y.; Friedman, W.E.; Hasebe, M.; Kubo, M. Physcomitrella cyclin-dependent kinase A links cell cycle reactivation to other cellular changes during reprogramming of leaf cells (2011), Plant Cell, 23, 2924-2938.
[Gaamouche 2010] Gaamouche, T.; Manes, C.L.; Kwiatkowska, D.; Berckmans, B.; Koumproglou, R.; Maes, S.; Beeckman, T.; Vernoux, T.; Doonan, J.H.; Traas, J.; Inze, D.; De Veylder, L. Cyclin-dependent kinase activity maintains the shoot apical meristem cells in an undifferentiated state (2010), Plant J., 64, 26-37.
[Wang 2012] Wang, H.; Xu, Y.; Fang, Z.; Chen, S.; Balk, S.P.; Yuan, X. Doxycycline regulated induction of AKT in murine prostate drives proliferation independently of p27 cyclin dependent kinase inhibitor downregulation (2012), PLoS ONE, 7, e41330.
[Liberal 2012] Liberal, V.; Martinsson-Ahlzen, H.S.; Liberal, J.; Spruck, C.H.; Widschwendter, M.; McGowan, C.H.; Reed, S.I. Cyclin-dependent kinase subunit (Cks) 1 or Cks2 overexpression overrides the DNA damage response barrier triggered by activated oncoproteins (2012), Proc. Natl. Acad. Sci. USA, 109, 2754-2759.
[Chen 2013] Chen, N.; Yang, H.; Niu, J.; Liu, S. Determination of kinetic parameters and structure-activity relationships of ginsenosides as inhibitors of cyclin-dependent kinase 5/p25 using ultra-pressure liquid chromatography with triple quadrupole tandem mass spectrometry (2013), Rapid Commun. Mass Spectrom., 27, 985-992.
[Albert 2014] Albert, T.K.; Rigault, C.; Eickhoff, J.; Baumgart, K.; Antrecht, C.; Klebl, B.; Mittler, G.; Meisterernst, M. Characterization of molecular and cellular functions of the cyclin-dependent kinase CDK9 using a novel specific inhibitor (2014), Br. J. Pharmacol., 171, 55-68.
[Vymetalova 2016] Vymetalova, L.; Havlicek, L.; Sturc, A.; Skraskova, Z.; Jorda, R.; Pospisil, T.; Strnad, M.; Krystof, V. 5-Substituted 3-isopropyl-7-[4-(2-pyridyl)benzyl]amino-1(2)H-pyrazolo[4,3-d]pyrimidines with anti-proliferative activity as potent and selective inhibitors of cyclin-dependent kinases (2016), Eur. J. Med. Chem., 110, 291-301.
[Liang 2015] Liang, K.; Gao, X.; Gilmore, J.M.; Florens, L.; Washburn, M.P.; Smith, E.; Shilatifard, A. Characterization of human cyclin-dependent kinase 12 (CDK12) and CDK13 complexes in C-terminal domain phosphorylation, gene transcription, and RNA processing (2015), Mol. Cell. Biol., 35, 928-938.
[Petrone 2016] Petrone, A.; Adamo, M.E.; Cheng, C.; Kettenbach, A.N. Identification of candidate cyclin-dependent kinase 1 (Cdk1) substrates in mitosis by quantitative phosphoproteomics (2016), Mol. Cell. Proteomics, 15, 2448-2461.
[Li 2016] Li, Y.; Jiang, F.; Shi, X.; Liu, X.; Yang, H.; Zhang, Z. Identification and characterization of the cyclin-dependent kinases gene family in silkworm, Bombyx mori (2016), DNA Cell Biol., 35, 13-23 .
[Naseh 2016] Naseh, G.; Mohammadifard, M.; Mohammadifard, M. Upregulation of cyclin-dependent kinase 7 and matrix metalloproteinase-14 expression contribute to metastatic properties of gastric cancer (2016), IUBMB Life, 2020, 799-805 .
[Mbonye 2018] Mbonye, U.; Wang, B.; Gokulrangan, G.; Shi, W.; Yang, S.; Karn, J. Cyclin-dependent kinase 7 (CDK7)-mediated phosphorylation of the CDK9 activation loop promotes P-TEFb assembly with Tat and proviral HIV reactivation (2018), J. Biol. Chem., 293, 10009-10025 .